Synechococcus elongatus PCC 7942: enzymatic reactions outside pathways, EC 5.2

Source: SynelCyc

Reactions:
- a [protein]-L-proline (ω = 180) <=> a [protein]-L-proline (ω = 0) (EC 5.2.1.8; PEPTIDYLPROLYL-ISOMERASE-RXN)
   enzyme: peptidyl-prolyl cis-trans isomerase, encoded by cdv1 (SYNPCC7942_0653)
   enzyme: Peptidylprolyl isomerase, encoded by rot (SYNPCC7942_1431), ppiB (SYNPCC7942_2354)
   enzyme: peptidyl-prolyl cis-trans isomerase, encoded by ppiA (SYNPCC7942_2566); located in thylakoid membrane (sensu Cyanobacteria)
